3-Ketosphingosine
KEGG compound C06121

## Properties
  Formula: C18H35NO2
  Exact mass: 297.2668
  Mol weight: 297.48

## Reactions
  3-Dehydrosphinganine + FAD <=> 3-Ketosphingosine + FADH2 (R04092)

## Classification
  Lipids > SP  Sphingolipids > SP01 Sphingoid bases > SP0101 Sphing-4-enines (Sphingosines)

## Cross-references
  PubChem: 8379
  ChEBI: 20096
  LIPIDMAPS: LMSP01010002
  NIKKAJI: J2.761.157E
